SEC14-like protein 3 (gene SEC14L3, UniProt Q9UDX4, HMDBP10799, locus 22q12.2); also called Tocopherol-associated protein 2

Organism: Homo sapiens
General function: Involved in transporter activity
Specific function: Probable hydrophobic ligand-binding protein; may play a role in the transport of hydrophobic ligands like tocopherol, squalene and phospholipids
Domains: CRAL_TRIO (PF00650), CRAL_TRIO_N (PF03765)

Associated metabolites
Squalene; alpha-Tocopherol (PMID 17139284, 17016423, 15040456)

Gene Ontology
Component: cell part; intracellular
Function: transporter activity
Process: establishment of localization; transport

References
PMID 15489334, PMID 10591208, PMID 12757856